iRhto1108C (BioModels MODEL2408140001): Polycyclic aromatic hydrocarbon degradation
Organism: an unnamed organism
1 reaction and 8 genes.
The model assigns no subsystems; reactions are grouped by the KEGG pathway of their KEGG reaction, so a group may be only a fragment of its pathway.

1. Salicylate 1-monooxygenase, EC 1.14.13.1
   2 H+ + NADH + oxygen + salicylate -> Catechol + CO2 + H2O + NAD  (peroxisome)
   Genes: rt1970 or rt2557 or rt3875 or rt5198 or rt5285 or rt5815 or rt7337 or rt7373

Genes: rt1970, rt2557, rt3875, rt5198, rt5285, rt5815, rt7337, rt7373